A KEGG ortholog group

The ortholog described above: type III secretion system ATPase
KEGG ortholog K22506
Symbol: spaL
EC: 7.4.2.8
